EC 1.14.99.54: lytic cellulose monooxygenase (C1-hydroxylating)

Other names: LPMO; lytic polysaccharide monooxygenase
Class: Oxidoreductases (EC 1.-.-.-) > Acting on paired donors, with incorporation or reduction of molecular oxygen. The oxygen incorporated need not be derived from O2 (EC 1.14.-.-) > Miscellaneous (EC 1.14.99.-)
Reaction catalysed:
- [(1->4)-beta-D-glucosyl]n+m + reduced acceptor + O2 = [(1->4)-beta-D-glucosyl]m-1-(1->4)-D-glucono-1,5-lactone + [(1->4)-beta-D-glucosyl]n + acceptor + H2O
Comments:
- This enzyme, found in fungi and bacteria, cleaves cellulose in an oxidative manner.
- The cellulose fragments that are formed contain a D-glucono-1,5-lactone residue at the reducing end, which hydrolyzes quickly and spontaneously to the aldonic acid.
- The electrons are provided in vivo by the cytochrome b domain of EC 1.1.99.18.
- Ascorbate can serve as the electron donor in vitro.
Cofactors recorded on its proteins: Cu(2+) (69)
Pathways recorded on its proteins:
- Glycan metabolism; cellulose degradation (1)

Swiss-Prot proteins (69 in 22 organisms):
- Aspergillus fumigatus (strain ATCC MYA-4609 / CBS 101355 / FGSC A1100 / Af293) (Neosartorya fumigata): AA9_B (Q4WP32)
- Aspergillus nidulans (strain FGSC A4 / ATCC 38163 / CBS 112.46 / NRRL 194 / M139) (Emericella nidulans): LPMO9C (Q5AZ52), LPMO9D (Q5B8T4), LPMO9E (Q5AQA6), LPMO9F (Q5B6H0), LPMO9G (C8V530), LPMO9H (Q5BEI9), LPMO9I (C8V4I9)
- Aspergillus tamarii: BDV40DRAFT_140265 (A0A5N6UX39), BDV40DRAFT_258171 (A0A5N6V3W5), BDV40DRAFT_312543 (A0A5N6UUF2), BDV40DRAFT_218852 (A0A5N6UNY1), BDV40DRAFT_312044 (A0A5N6UWA3), BDV40DRAFT_288991 (A0A5N6UV50)
- Botrytis cinerea (strain B05.10) (Noble rot fungus) (Botryotinia fuckeliana): AA9A (A0A384K4U6), AA9B (A0A384JJE6), AA9C (A0A384JJB6), AA9D (A0A384JLD1), AA9E (A0A384JDH0), AA9F (A0A384JXL6), AA9G (A0A384JTK5), AA9H (A0A384JZ02), AA9I (A0A384J8V9)
- Coprinopsis cinerea (strain Okayama-7 / 130 / ATCC MYA-4618 / FGSC 9003) (Inky cap fungus) (Hormographiella aspergillata): AA9-X282 (A8NCG7)
- Geotrichum candidum (Oospora lactis) (Dipodascus geotrichum): LPMO9A (A0A0J9XKT0), LPMO9B (A0A0J9XL55), LPMO9C (A0A0J9XK58), LPMO9D (A0A0J9XBC9)
- Gibberella zeae (strain ATCC MYA-4620 / CBS 123657 / FGSC 9075 / NRRL 31084 / PH-1) (Wheat head blight fungus) (Fusarium graminearum): LPMO9A (I1REU9)
- Gloeophyllum trabeum (Brown rot fungus) (Agaricus trabeus): LPMO9A (A0A1C9ZP88), LPMO9C (A0A1C9ZMC3)
- Gloeophyllum trabeum (strain ATCC 11539 / FP-39264 / Madison 617) (Brown rot fungus): LPMO9A (S7Q0E7), LPMO9B (S7RK00), LPMO9C (S7QKE2), LPMO9D (S7QP81)
- Malbranchea cinnamomea (Thermophilic fungus) (Malbranchea sulfurea): LPMO9A (A0A5J6BJT3), LPMO9B (A0A5J6BJT1), LPMO9C (A0A4P8PKE4), LPMO9D (A0A5J6BJN5), LPMO9E (A0A5J6BJT0), LPMO9F (A0A5J6BJN2), LPMO9G (A0A5J6BJP2)
- Neurospora crassa (strain ATCC 24698 / 74-OR23-1A / CBS 708.71 / DSM 1257 / FGSC 987): gh61-6 (Q1K4Q1)
- Podospora anserina (strain S / ATCC MYA-4624 / DSM 980 / FGSC 10383) (Pleurage anserina): LPMO9A (B2B629), LPMO9B (B2AVF1), LPMO9C (B2AUV0), LPMO9D (B2ARG6), LPMO9F (B2B403), LPMO9G (B2B5J7), LPMO9H (B2ADG1)
- Streptomyces ambofaciens (strain ATCC 23877 / 3486 / DSM 40053 / JCM 4204 / NBRC 12836 / NRRL B-2516): SAM23877_1271 (A3KKC4)
- Talaromyces pinophilus (Penicillium pinophilum): AA9A (A0A478ECY3)
- Talaromyces verruculosus (Penicillium verruculosum): lpmo1 (A0A482A9N4)
- Thermoascus aurantiacus: LPMO9A (G3XAP7)
- Thermothelomyces thermophilus (Myceliophthora thermophila): LPMO9A (A0A0H4K9X4), LPMO9B (A0A1C9CXI1)
- Thermothelomyces thermophilus (strain ATCC 42464 / BCRC 31852 / DSM 1799) (Sporotrichum thermophile): LPMO9A (G2QNT0), LPMO9B (G2QCJ3), LPMO9H (G2Q9T3)
- Thermothielavioides terrestris (strain ATCC 38088 / NRRL 8126) (Thielavia terrestris): LPMO9A (G2R6N0), LPMO9B (G2RB73), LPMO9E (G2RGE5), LPMO9G (G2QZK6), LPMO9T (G2RGE6), LPMO9U (G2RB72)
- Trametes coccinea (strain BRFM310) (Pycnoporus coccineus): AA9-X282 (A0A1Y2IY60)
- Trichoderma reesei (Filamentous fungus) (Hypocrea jecorina): cel61a (O14405)
- Trichoderma reesei (strain QM6a) (Filamentous fungus) (Hypocrea jecorina): LPMO9A (G0R6T8), cel61b (Q7Z9M7)
